Pathway: 7-cyano-7-deazaguanine biosynthesis
Organism: Lawsonia intracellularis (strain PHE/MN1-00)

Class: Purine metabolism

Member: 7-cyano-7-deazaguanine synthase, gene queC (LI0800), UniProt Q1MQ73, EC 6.3.4.20
  7-carboxy-7-carbaguanine + NH4(+) + 2 ATP => 7-cyano-7-carbaguanine + 2 AMP + 2 diphosphate + 2 H(+) [RHEA:27982]
  7-carboxy-7-carbaguanine + ATP + H(+) => 7-carboxyadenylyl-7-carbaguanine + diphosphate [RHEA:85175]
  7-carboxyadenylyl-7-carbaguanine + NH4(+) => 7-amido-7-carbaguanine + AMP + 2 H(+) [RHEA:85179]
  7-amido-7-carbaguanine + ATP => 7-iminomethyladenylyl-7-carbaguanine + diphosphate [RHEA:85183]
  7-iminomethyladenylyl-7-carbaguanine => 7-cyano-7-carbaguanine + AMP + H(+) [RHEA:85187]
  Cofactors: Zn(2+)
  Evidence for the pathway: by sequence model
